# Inpp5d, inositol polyphosphate-5-phosphatase D (Mus musculus)

Lipid-related gene in the LIPID MAPS Proteome Database (LMP006557). Gene ID 16331. UniProt Q9ES52.

Synonyms: SHIP; SHIP-1; SHIP1; SIP-145; p150Ship; s-SHIP
Map Location: 1 C5 1 44.44 cM
Catalytic Activity: 1-phosphatidyl-1D-myo-inositol 3,4,5- triphosphate + H(2)O = 1-phosphatidyl-1D-myo-inositol 3,4- diphosphate + phosphate. {ECO:0000269 PubMed:8643691, ECO:0000269 PubMed:8654924, ECO:0000269 PubMed:9341117}.
Disruption Phenotype: Mice are viable and fertile. They however fail to thrive and only 40% survive by 14 weeks of age. Mortality is associated with extensive consolidation of the lungs resulting from infiltration by myeloid cells. Increased numbers of granulocyte-macrophage progenitors are observed in both the bone marrow and spleen. Absence of Inpp5d leads to steel factor-induced degranulation of mast cells. They also display increased numbers of osteoclast precursors leading to a severe osteoporosis. {ECO:0000269 PubMed:12161749, ECO:0000269 PubMed:9620849, ECO:0000269 PubMed:9857188}.
Enzyme Regulation: Activated upon translocation to the sites of synthesis of PtdIns(3,4,5)P3 in the membrane.
Function: Phosphatidylinositol (PtdIns) phosphatase that specifically hydrolyzes the 5-phosphate of phosphatidylinositol- 3,4,5-trisphosphate (PtdIns(3,4,5)P3) to produce PtdIns(3,4)P2, thereby negatively regulating the PI3K (phosphoinositide 3-kinase) pathways. Acts as a negative regulator of B-cell antigen receptor signaling. Mediates signaling from the FC-gamma-RIIB receptor (FCGR2B), playing a central role in terminating signal transduction from activating immune/hematopoietic cell receptor systems. Acts as a negative regulator of myeloid cell proliferation/survival and chemotaxis, mast cell degranulation, immune cells homeostasis, integrin alpha-IIb/beta-3 signaling in platelets and JNK signaling in B-cells. Regulates proliferation of osteoclast precursors, macrophage programming, phagocytosis and activation and is required for endotoxin tolerance. Involved in the control of cell-cell junctions, CD32a signaling in neutrophils and modulation of EGF-induced phospholipase C activity. Key regulator of neutrophil migration, by governing the formation of the leading edge and polarization required for chemotaxis. Modulates FCGR3/CD16-mediated cytotoxicity in NK cells. Mediates the activin/TGF-beta-induced apoptosis through its Smad-dependent expression. May also hydrolyze PtdIns(1,3,4,5)P4, and could thus affect the levels of the higher inositol polyphosphates like InsP6. {ECO:0000269 PubMed:11136821, ECO:0000269 PubMed:11222379, ECO:0000269 PubMed:11359765, ECO:0000269 PubMed:11896575, ECO:0000269 PubMed:12161749, ECO:0000269 PubMed:12370370, ECO:0000269 PubMed:12447389, ECO:0000269 PubMed:12882960, ECO:0000269 PubMed:14993273, ECO:0000269 PubMed:15166241, ECO:0000269 PubMed:17142780, ECO:0000269 PubMed:17173042, ECO:0000269 PubMed:8654924, ECO:0000269 PubMed:8805703, ECO:0000269 PubMed:9244303, ECO:0000269 PubMed:9620849, ECO:0000269 PubMed:9736736, ECO:0000269 PubMed:9763612, ECO:0000269 PubMed:9857188}.
Induction: By activin/TGF-beta (at protein level). Regulated by the Smad pathway. Isoform 3 is expressed during myeloid development. {ECO:0000269 PubMed:12447389}.
Ptm: Tyrosine phosphorylated by the members of the SRC family after exposure to a diverse array of extracellular stimuli such as cytokines, growth factors, antibodies, chemokines, integrin ligands and hypertonic and oxidative stress. Phosphorylated upon IgG receptor FCGR2B-binding. {ECO:0000269 PubMed:10068665, ECO:0000269 PubMed:10395202, ECO:0000269 PubMed:10660611, ECO:0000269 PubMed:12370370, ECO:0000269 PubMed:17947660, ECO:0000269 PubMed:8654924, ECO:0000269 PubMed:8805618, ECO:0000269 PubMed:9099679}.
Similarity: Belongs to the inositol 1,4,5-trisphosphate 5- phosphatase family. {ECO:0000305}.
Similarity: Contains 1 SH2 domain. {ECO:0000255 PROSITE- ProRule:PRU00191}.
Subcellular Location: Cytoplasm. Cell membrane; Peripheral membrane protein. Note=Translocates to the plasma membrane when activated, translocation is probably due to different mechanisms depending on the stimulus and cell type. Partly translocated via its SH2 domain which mediates interaction with tyrosine phosphorylated receptors such as the FC-gamma-RIIB receptor (FCGR2B) or CD16/FCGR3. Tyrosine phosphorylation may also participate in membrane localization.
Subcellular Location: Isoform 5: Cell membrane; Peripheral membrane protein. Note=Constitutively present at the cell membrane.
Subunit: Interacts with tyrosine phosphorylated forms of SHC1, DOK1, DOK3, PTPN11/SHP-2, SLAMF1/CD150. Interacts with PTPN11 in response to IL-3. Interacts with receptors EPOR, MS4A2/FCER1B and FCER1G, FCGR2A, FCGR2B and FCGR3. Interacts with GRB2 and PLCG1. Interacts with tyrosine kinases SRC and TEC. Interacts with FCGR2A, leading to regulate gene expression during the phagocytic process. Interacts with c-Met/MET. Interacts with MILR1 (tyrosine- phosphorylated). Isoform 5 interacts with IL6ST/gp130. Can weakly interact (via NPXY motif 2) with DAB2 (via PID domain); the interaction is impaired by tyrosine phosphorylation of the NPXY motif. {ECO:0000269 PubMed:10068665, ECO:0000269 PubMed:10395202, ECO:0000269 PubMed:10660611, ECO:0000269 PubMed:10779347, ECO:0000269 PubMed:10794720, ECO:0000269 PubMed:11016922, ECO:0000269 PubMed:11031258, ECO:0000269 PubMed:11247302, ECO:0000269 PubMed:11896575, ECO:0000269 PubMed:12370370, ECO:0000269 PubMed:12393695, ECO:0000269 PubMed:14993273, ECO:0000269 PubMed:15456754, ECO:0000269 PubMed:15492005, ECO:0000269 PubMed:16000869, ECO:0000269 PubMed:17105399, ECO:0000269 PubMed:20526344, ECO:0000269 PubMed:8643691, ECO:0000269 PubMed:8654924, ECO:0000269 PubMed:9083021, ECO:0000269 PubMed:9099679, ECO:0000269 PubMed:9110989, ECO:0000269 PubMed:9393882}.
Tissue Specificity: Specifically expressed in immune and hematopoietic cells. Levels vary considerably within this compartment. Lost during erythropoiesis when erythroid cells become Ter119+. Increases substantially with T-cell maturation and when resting B-cells are activated. Also present in mature granulocytes, monocyte/macrophages, mast cells and platelets. Isoform 5 is the only form expressed in embryonic stem (ES) cells and is coexpressed with other isoforms in hematopoietic stem cells, and disappears with differentiation. {ECO:0000269 PubMed:10068665, ECO:0000269 PubMed:8643691, ECO:0000269 PubMed:8654924, ECO:0000269 PubMed:9531585}.
KEGG pathways: B cell receptor signaling pathway; Fc epsilon RI signaling pathway; Fc gamma R-mediated phagocytosis; Inositol phosphate metabolism; Phosphatidylinositol signaling system
BioCyc pathways: D-myo-inositol (1,4,5)-trisphosphate degradation; superpathway of D-myo-inositol (1,4,5)-trisphosphate metabolism
Reactome pathways: Adaptive Immune System; Cytokine Signaling in Immune system; Downstream TCR signaling; Immune System; Inositol phosphate metabolism; Interleukin-2 signaling; Interleukin-3, 5 and GM-CSF signaling; Interleukin receptor SHC signaling; Metabolism; Metabolism of lipids and lipoproteins; Phospholipid metabolism; PI Metabolism; Signaling by Interleukins; Synthesis of IP3 and IP4 in the cytosol; Synthesis of PIPs at the plasma membrane; TCR signaling
GO function: inositol-polyphosphate 5-phosphatase activity (IDA); phosphatidylinositol trisphosphate phosphatase activity (IDA); PTB domain binding (IDA); SH3 domain binding (IDA)
GO process: apoptotic process (IEA); dephosphorylation (IDA); determination of adult lifespan (IMP); immunoglobulin mediated immune response (IMP); intracellular signal transduction (IMP); negative regulation of B cell activation (IMP); negative regulation of B cell proliferation (IMP); negative regulation of bone resorption (IMP); negative regulation of cell proliferation (IDA); negative regulation of granulocyte differentiation (IMP); negative regulation of immune response (IMP); negative regulation of interleukin-6 biosynthetic process (IMP); negative regulation of monocyte differentiation (IMP); negative regulation of neutrophil differentiation (IMP); negative regulation of osteoclast differentiation (IMP); negative regulation of signal transduction (IMP); phosphatidylinositol dephosphorylation (IEA); positive regulation of apoptotic process (IMP); positive regulation of B cell differentiation (IMP); positive regulation of erythrocyte differentiation (IMP); positive regulation of lymphocyte differentiation (IMP)
GO component: cytoplasm (IEA); plasma membrane (IEA)
Domains: Endonuclease/exonuclease/phosphatase; Inositol polyphosphate-related phosphatase; SH2 domain